EC 2.3.1.214: pelargonidin 3-O-(6-caffeoylglucoside) 5-O-(6-O-malonylglucoside) 4'''-malonyltransferase (BRENDA)
Reaction: malonyl-CoA + 4'''-demalonylsalvianin = CoA + salvianin
Class: Transferases > Acyltransferases > Transferring groups other than aminoacyl groups
Synonyms: malonyl-CoA:anthocyanin 5-glucoside 4'''-O-malonyltransferase, Ss5MaT2, SsAT412
KEGG pathways: Anthocyanin biosynthesis; Biosynthesis of secondary metabolites
MetaCyc pathways: salvianin biosynthesis

Protein:
- Q6TXD2 (scarlet sage); Salvia splendens [Suzuki 2004]

Substrates and products:
- the enzyme does not show any 5MaT1 activity with bisdemalonylsalvianin as substrate; Salvia splendens [Suzuki 2004]
- malonyl-CoA + 4'''-demalonylsalvianin -> CoA + salvianin; Salvia splendens [Suzuki 2004]
- malonyl-CoA + monodemalonylsalvianin -> CoA + salvianin (Ss5MaT2 activity with monodemalonylsalvianin); Salvia splendens [Suzuki 2004]

KM:
- 0.0069 mM for malonyl-CoA (pH 8.5, temperature not specified in the publication); Salvia splendens [Suzuki 2004]
- 0.0513 mM for 4'''-demalonylsalvianin (pH 8.5, temperature not specified in the publication); Salvia splendens [Suzuki 2004]

kcat:
- 0.55 s-1 for 4'''-demalonylsalvianin (pH 8.5, temperature not specified in the publication); Salvia splendens [Suzuki 2004]
- 0.55 s-1 for malonyl-CoA (pH 8.5, temperature not specified in the publication); Salvia splendens [Suzuki 2004]

kcat/KM:
- 10.7 mM-1 s-1 for 4'''-demalonylsalvianin (pH 8.5, temperature not specified in the publication); Salvia splendens [Suzuki 2004]
- 79.7 mM-1 s-1 for malonyl-CoA (pH 8.5, temperature not specified in the publication); Salvia splendens [Suzuki 2004]

Specific activity:
- 0.144 µmol/min/mg (purified native enzyme, pH 8.5, temperature not specified in the publication); Salvia splendens [Suzuki 2004]

Function:
- evolution (the enzyme belongs to the BAHD family of acyltrasferases, and phylogenetic analysis shows, that it is more related to the acetyl-CoA:benzylalcohol acetyltransferases than to the anthocyanin acyltransferases. Ss5MaT2 contains the BAHD conserved motifs 1 HXXXD and 3 DFGWG, but lacks motif 2 YFGNC); Salvia splendens [Suzuki 2004]

Source tissue:
- quantitative real-time PCR expression analysis in tissues, ovverview; Salvia splendens [Suzuki 2004]
- flower (recently opened, fully pigmented flowers); Salvia splendens [Suzuki 2004]

Subunits:
- monomer (1 * 46000, SDS-PAGE, 1 * 43643, sequence calculation); Salvia splendens [Suzuki 2004]

Molecular weight:
- 43643 Da (1 * 46000, SDS-PAGE, 1 * 43643, sequence calculation); Salvia splendens [Suzuki 2004]
- 45000 Da (gel filtration); Salvia splendens [Suzuki 2004]
- 46000 Da (1 * 46000, SDS-PAGE, 1 * 43643, sequence calculation); Salvia splendens [Suzuki 2004]

pH optimum:
- 8.5; Salvia splendens [Suzuki 2004]

Cloning:
- Ss5MaT2 or SsAT412, DNA and amino acid sequence determination and analysis, phylogenetic analysis, soluble N-terminally His-tagged SsAT412 expression in Escherichia coli strain JM109; Salvia splendens [Suzuki 2004]

Purification:
- native Ss5MaT2 510fold by ammonium sulfate fractionation, a first anion exchange chromatographic step, hydrophobic interaction and ceramic hydroxyapatite chromatography, gel filtration, and a second, different anion exchange chromatograpic step to over 95% purity. Recombinant N-terminally His-tagged SsAT412 from Escherichia coli strain JM109 to homogeneity; Salvia splendens [Suzuki 2004]

Names used:
- malonyl-CoA:anthocyanin 5-glucoside 4'''-O-malonyltransferase; Salvia splendens [Suzuki 2004]
- Ss5MaT2; Salvia splendens [Suzuki 2004]
- SsAT412; Salvia splendens [Suzuki 2004]

References:
[Suzuki 2004] Suzuki, H.; Sawada, S.; Watanabe, K.; Nagae, S.; Yamaguchi, M.A.; Nakayama, T.; Nishino, T. Identification and characterization of a novel anthocyanin malonyltransferase from scarlet sage (Salvia splendens) flowers: an enzyme that is phylogenetically separated from other anthocyanin acyltransferases (2004), Plant J., 38, 994-1003.